tnksb (ZFIN:ZDB-GENE-030131-4865)
GO-CAM causal activity model. Organism: Danio rerio.

Annotated activities:
- tnksb acts causally upstream of or within glucose homeostasis [PMID 26169937]